Carbon Dioxide
Bos taurus, Comparative Toxicogenomics Database, MeSH D002245

Interactions in context:
- [Carbon Dioxide co-treated with Hydrogen Peroxide] promotes the reaction [Copper results in increased activity of SOD1 protein] (PMID 17070914)
